Curated chemical-gene interactions, Comparative Toxicogenomics Database
Organism: Rattus norvegicus

Effects on cell and tissue processes:
- the compound results in decreased action potential, in Hippocampus, Neurons, Cells, Cultured (PMID 27262380)

Compound: 1-(1- pentyl-1H-indol-3-yl)-2-(2-methoxyphenyl)ethanone (MeSH C569194)
